Curated chemical-gene interactions, Comparative Toxicogenomics Database
Organism: organism not stated

The compound results in decreased activity of protein:
- PTGS1 (PMID 17606472)
- PTGS2 (PMID 19629487)

Compound: Piroxicam (MeSH D010894)
